spermidine:oxygen oxidoreductase (3-aminopropanal-forming)
KEGG reaction R09077

[Equation]
Spermidine + Oxygen + H2O <=> Putrescine + 3-Aminopropanal + Hydrogen peroxide

[Compounds]
H2O (C00001, H2O)
Oxygen (C00007, O2)
Hydrogen peroxide (C00027, H2O2)
Putrescine (C00134, C4H12N2)
Spermidine (C00315, C7H19N3)
3-Aminopropanal (C05665, C3H7NO)

[Substrate-product pairs]
Putrescine / Spermidine (RC00053)
Spermidine / 3-Aminopropanal (RC00225)
Oxygen / Hydrogen peroxide (RC02755)

[Pathways]
Arginine and proline metabolism (map00330)
beta-Alanine metabolism (map00410)
Metabolic pathways (map01100)

[Enzymes]
non-specific polyamine oxidase (EC 1.5.3.17)

[Orthologs]
polyamine oxidase (FMS1, K13367): budding yeast FMS1
polyamine oxidase (PAO4, PAO3, K17839): Arabidopsis PAO4, PAO2, PAO3

[Cross-references]
RHEA: 25811
